Organism: Francisella philomiragia subsp. philomiragia (strain ATCC 25017 / CCUG 19701 / FSC 153 / O#319-036)

Sub-pathway: phosphatidylethanolamine from CDP-diacylglycerol
Step 2 of 2: Phosphatidylserine decarboxylase proenzyme, gene psd (Fphi_0370), UniProt B0TZM7, EC 4.1.1.65
  a 1,2-diacyl-sn-glycero-3-phospho-L-serine + H(+) = a 1,2-diacyl-sn-glycero-3-phosphoethanolamine + CO2 [RHEA:20828]
  Cofactors: pyruvate
  Location: Cell membrane; Peripheral membrane protein
  Function: Catalyzes the formation of phosphatidylethanolamine (PtdEtn) from phosphatidylserine (PtdSer).
  Evidence for the pathway: by sequence model

Pathway: phosphatidylethanolamine biosynthesis (phospholipid metabolism) in Francisella philomiragia subsp. philomiragia (strain ATCC 25017 / CCUG 19701 / FSC 153 / O#319-036).
